Reaction: S-adenosyl-L-homocysteine + 5-Methyl-pyrrole-2-carboxyl-[pcp] = S-adenosyl-L-methionine + Pyrrole-2-carboxyl-[pcp]
Not balanced or not checked.
Compounds:
- S-adenosyl-L-homocysteine (MNXM1102167; chebi:57856), C14H20N6O5S, charge 0, SMILES NC1=NC=NC2=C1N=CN2[C@@H]1O[C@H](CSCC[C@H]([NH3+])C(=O)[O-])[C@@H](O)[C@H]1O
- 5-Methyl-pyrrole-2-carboxyl-[pcp] (MNXM5559; chebi:31137), C6H6NOS*, charge 0, SMILES [*]SC(=O)C1=CC=C(C)N1
- S-adenosyl-L-methionine (MNXM1363767; chebi:59789), C15H23N6O5S, charge 1, SMILES C[S+](CC[C@H]([NH3+])C(=O)[O-])C[C@H]1O[C@@H](N2C=NC3=C2N=CN=C3N)[C@H](O)[C@@H]1O
- Pyrrole-2-carboxyl-[pcp] (MNXM165096; chebi:32078), C5H4NOS*, charge 0, SMILES [*]SC(=O)C1=CC=CN1

The same reaction in each source database:
- ModelSEED: S-Adenosyl-L-methionine + Pyrrole-2-carboxyl-[pcp] = S-Adenosyl-homocysteine + H+ + 5-Methyl-pyrrole-2-carboxyl-[pcp]

Names: R06749

Source identifiers: ModelSEED rxn07153
MetaNetX MNXR135523
